Curated chemical-gene interactions, Comparative Toxicogenomics Database
Organism: Rutilus rutilus

The compound results in increased activity of protein:
- ESR1 (PMID 24689804)

Compound: 4-tert-octylphenol (MeSH C105260)
